wet dry

Organism: Plasmodium falciparum 3D7
Source: Malaria Parasite Metabolic Pathways (MPMP)

Proteins in the map:
- PF3D7_0621000
